aucuparin biosynthesis

Organisms with evidence: Sorbus aucuparia
Source: MetaCyc

Identifier: PWY-7739
Pathway class: Phytoalexin Biosynthesis
Expected taxonomic range: Amygdaloideae
Expected taxonomic range: Amygdaloideae

Steps:
1. benzoyl-CoA + 3 malonyl-CoA + 3 H+ => 3,5-dihydroxybiphenyl + 4 coenzyme A + 4 CO2 (EC 2.3.1.177; 2.3.1.177-RXN)
   enzyme: 3,5-dihydroxybiphenyl synthase [Sorbus aucuparia], encoded by BIS1 (Q27Z07)
2. S-adenosyl-L-methionine + 3,5-dihydroxybiphenyl => 3-hydroxy-5-methoxybiphenyl + S-adenosyl-L-homocysteine + H+ (EC 2.1.1.-; RXN-17181)
   enzyme: 3,5-dihydroxybiphenyl O-methyltransferase [Sorbus aucuparia], encoded by OMT1 (A0A023JQ26)
3. 3-hydroxy-5-methoxybiphenyl + a reduced [NADPH-hemoprotein reductase] + oxygen => noraucuparin + an oxidized [NADPH-hemoprotein reductase] + H2O (EC 1.14.14.-; RXN-17182)
   enzyme: 3-hydroxy-5-methoxybiphenyl 4-hydroxylase, encoded by CYP736A163 (A0A0E3SY51), CYP736A163 (A0A0E3X4Z4)
   enzyme: 3-hydroxy-5-methoxybiphenyl 4-hydroxylase [Sorbus aucuparia], encoded by CYP736A107 (A0A0E3D9Z8); located in endoplasmic reticulum
4. S-adenosyl-L-methionine + noraucuparin => aucuparin + S-adenosyl-L-homocysteine + H+ (EC 2.1.1.-; RXN-17183)
   enzyme: noraucuparin O-methyltransferase [Sorbus aucuparia], encoded by OMT2 (A0A023JQ27)

Genes (5): BIS1, OMT1, CYP736A163, CYP736A107, OMT2
